Data on one enzyme class from the literature (BRENDA) (part 4 of 11)

Substrates and products (continued):
- ubiquinol-2 + ferricytochrome c -> ubiquinone-2 + ferrocytochrome c (substrate of chain length C5 to C10, ubiquinol binds transiently at the Qo site, only when both heme bL and the iron sulfur cluster are in the oxidized form, where it is oxidized); Bos taurus [Zhang 2002]

Cofactors:
- all the bc1 complexes contain three redox prosthetic group bearing subunits (cytochrome b, cytochrome c1, and Rieske iron-sulfur protein) with varying numbers (ranging from 0 to 8) of non-redox prosthetic group bearing (supernumerary) subunits; Cereibacter sphaeroides [Zhou 2012]
- bacteriochlorophyll; Rhodospirillum rubrum [Kriauciunas 1989]
- cytochrome b; Saccharomyces cerevisiae, Bos taurus, Cereibacter sphaeroides, Neurospora crassa, Mus musculus, Rhodobacter capsulatus [Katan 1976, Rieske 1976, Hatefi 1978, Palmer 1978, von Jagow 1978, Yu 1984, Linke 1986, Yang 1986, Brasseur 1988, Kriauciunas 1989, Bruel 1995, Mulkidjanian 2007]
- cytochrome b (protoheme); Rhodospirillum rubrum [Kriauciunas 1989]
- cytochrome b (the cytochrome b subunit contains two b-type hemes, bL and bH); Cereibacter sphaeroides [Zhou 2012]
- cytochrome b two cyt b subunits form the hydrophobic core of the complex, overview; Paracoccus denitrificans [Kleinschroth 2011]
- cytochrome b-561; Cereibacter sphaeroides [Glaser 1984]
- cytochrome b-562; Bos taurus, Cereibacter sphaeroides [Nelson 1978, Degli Esposti 1989]
- cytochrome b-565; Bos taurus [Nelson 1978]
- cytochrome c; Rhodobacter capsulatus, Cereibacter sphaeroides, Shewanella oneidensis, Trichophyton mentagrophytes, Homo sapiens, Plasmodium berghei [Francia 2016, Altamura 2017, Fu 2014, Ohsumi 2014, Jung 2014, Gao 2016, Siregar 2015]
- cytochrome c-552; Tetradesmus obliquus, Euglena gracilis [Gabellini 1982]
- cytochrome c-553; Trichormus variabilis [Gabellini 1982]
- cytochrome c1; Bos taurus, Neurospora crassa, Cereibacter sphaeroides, Rhodopseudomonas palustris, Rhodospirillum rubrum, Paracoccus denitrificans, Rhodobacter capsulatus [Hauska 1983, Rieske 1976, Hatefi 1978, Palmer 1978, von Jagow 1978, Speck 1984, Yu 1984, Linke 1986, Yang 1986, Takamiya 1988, Kriauciunas 1989, Ritter 2003, Mulkidjanian 2007]
- cytochrome c1 (heme c); Rhodospirillum rubrum [Kriauciunas 1989]
- cytochrome c1 (the cytochrome c1 subunit carries a c-type heme (c1)); Cereibacter sphaeroides [Zhou 2012]
- cytochrome c1 the domain houses the cofactor heme c1 which is bound by the characteristic CXXCH motif with residues Cys82, Cys85, His86 (Cys245cyt c1, Cys248cyt c1, His249cyt c1) and with Met210 (Met373cyt c1) as the sixth heme ligand, structure of the subunit, overview; Paracoccus denitrificans [Kleinschroth 2011]
- heme (covalently bound heme); Rhodothermus marinus [Refojo 2017]
- heme b (prosthetic group); Cereibacter sphaeroides [Andrews 1990]
- heme c (prosthetic group); Cereibacter sphaeroides [Andrews 1990]
- Phospholipid; Bos taurus, Cereibacter sphaeroides [Hatefi 1978, Yu 1984, Andrews 1990]
- Phospholipid (prosthetic group); Cereibacter sphaeroides [Andrews 1990]
- semiquinone (antimycin-sensitive prosthetic group); Cereibacter sphaeroides [Andrews 1990]
- ubi-semiquinone; Paracoccus denitrificans [Meinhardt 1987]
- ubiquinone; Bos taurus, Cereibacter sphaeroides, Rhodospirillum rubrum [Hatefi 1978, Yu 1984, Takamiya 1988, Andrews 1990]
- ubiquinone (prosthetic group); Cereibacter sphaeroides [Andrews 1990]

Metals and ions:
- no Zn2+ in the native enzyme structure; Saccharomyces cerevisiae [Xia 2013]
- no Zn2+ in the native enzyme structure. No Sr2+ binding sites in mitochondrial bc1; Bos taurus [Xia 2013]
- Fe2+ (Rieske iron-sulfur protein); Mammalia, Cereibacter sphaeroides [Bazil 2013, Yin 2010]
- Fe2+ (Rieske iron-sulfur protein possessing a high potential [2Fe-2S] cluster); Cereibacter sphaeroides [Zhou 2012]
- Fe2+ (Rieske ironsulfur protein); Bos taurus [Yin 2010]
- Fe2+ (iron-sulfur protein, capturing and binding, performs a structural switch involved in the reaction mechanism, overview); Gallus gallus, Paracoccus denitrificans, Saccharomyces cerevisiae, Bos taurus, Cereibacter sphaeroides, Spinacia oleracea, Rhodobacter capsulatus [Xia 2013]
- Fe2+ Rieske protein, the subunit iron-sulfur protein is made up of three domains. The membrane anchor is an N-terminal TMH (Asp17-Gln41) with pronounced tilt which brings the catalytic domain in contact with the second monomer providing the structural basis for the functional dimer. The catalytic domain is interconnected with the TMH by the hinge region, Met42-Leu51, which harbours the ADV motif, Ala46-Val48; Paracoccus denitrificans [Kleinschroth 2011]
- Iron (contains [2Fe2S] cluster); Rhodobacter capsulatus [Mulkidjanian 2007]
- Iron (enzyme complex contains a Rieske Fe-S protein which controls the rate of reduction of the cytochrome b); Saccharomyces cerevisiae [Trumpower 2002]
- Iron (enzyme complex contains a [2Fe-2S] cluster); Saccharomyces cerevisiae [Hunte 2002]
- Iron (enzyme complex contains an iron-sulfur protein, and heme groups in the cytochrome molecules); Saccharomyces cerevisiae [Covian 2004]
- Iron (enzyme contains 2 cytochromes with heme groups, enzyme contains a Rieske [2Fe-2S] cluster, structure analysis of the Rieske ISP and of soluble fragments thereof); Paracoccus denitrificans [Ritter 2003]
- Iron (enzyme contains a Rieske [2Fe-2S] cluster); Aquifex aeolicus, Rattus norvegicus [Schuetz 2003, Sun 2003]
- Iron (enzyme contains a Rieske [2Fe-2S] cluster required for activity); Saccharomyces cerevisiae [Palsdottir 2003]
- Iron-sulfur cluster; Saccharomyces cerevisiae, Bos taurus, Neurospora crassa, Cereibacter sphaeroides, Spinacia oleracea, Trichormus variabilis, Rhodospirillum rubrum [Hauska 1983, Rieske 1976, Hatefi 1978, Palmer 1978, Speck 1984, Yu 1984, Yang 1986, Kriauciunas 1989, Andrews 1990]
- Mg2+ (lowers the substrate binding affinities); Mammalia [Bazil 2013]
- Sr2+ (conserved binding site in photosynthetic bacteria is on cyt c1); Rhodobacter capsulatus [Xia 2013]
- Sr2+ (crystals of Rsbc1 grown in the presence of strontium ions reveal several Sr2+ binding sites. One site that is not present in mitochondrial bc1 but appears to be conserved in photosynthetic bacteria is on cyt c1); Cereibacter sphaeroides [Xia 2013]
- Zn2+ (the enzyme contains zinc binding sites); Rhodobacter capsulatus [Francia 2016]

Activators (+):
- cardiolipin is essential for the function of bc1; Gallus gallus, Bos taurus, Spinacia oleracea [Xia 2013]
- cardiolipin is essential for the function of bc1. Two phosphatidylethanolamines, one phosphatidylcholine, one phosphatidyinositol, and one cardiolipin are bound to the enzyme cmplex; Saccharomyces cerevisiae [Xia 2013]
- detergents stimulate superoxide anion production, overview; Bos taurus [Yin 2010]
- detergents stimulates superoxide anion production, overview; Cereibacter sphaeroides [Yin 2010]
- Antimycin; Roseobacter denitrificans [Schwarze 2000]
- Antimycin (stimulation at low inhibitor/enzyme ratio); Saccharomyces cerevisiae [Covian 2004]
- asolectin (stimulates superoxide anion production, overview); Bos taurus, Cereibacter sphaeroides [Yin 2010]
- dodecyl maltoside; Paracoccus denitrificans, Bos taurus, Cereibacter sphaeroides [Yang 1986, Andrews 1990, Schaegger 1995]
- ilicicolin (stimulation at low inhibitor/enzyme ratio); Saccharomyces cerevisiae [Covian 2004]
- lecithin (soybean); Cereibacter sphaeroides [Andrews 1990]
- O2 (molecular oxygen increases the activity of Rhodobacter sphaeroides bc1 complex up to 82%, depending on the intactness of the complex. Since oxygen enhances the reduction rate of heme bL, but shows no effect on the reduction rate of heme bH, the effect of oxygen in the electron transfer sequence of the cytochrome bc1 complex is at the step of heme bL reduction during bifurcated oxidation of ubiquinol. Free superoxide anion is not involved in the oxygen enhanced reduction of heme bL); Cereibacter sphaeroides [Zhou 2012]
- sucrose (required for full in vitro activity, at 250 mM); Saccharomyces cerevisiae [Gutierrez-Cirlos 2002]
- Tween 20 (required for full in vitro activity, at 0.01%); Saccharomyces cerevisiae [Gutierrez-Cirlos 2002]

Inhibitors (-):
- design, synthesis, and kinetic evaluation of 3-(phenylamino)oxazolidine-2,4-diones as potent cytochrome bc1 complex inhibitors, overview; Sus scrofa [Wang 2011]
- inhibition and inhibitor binding mechanisms; Saccharomyces cerevisiae [Gutierrez-Cirlos 2002]
- inhibitor binding at the quinone reduction Qi side or the quinol oxidation Qo side; Cereibacter sphaeroides [Crofts 2004]
- insensitive to N',N'-dicyclohexylcarbodiimide; Cereibacter sphaeroides [Yu 1984]
- resistant to classical inhibitors like myxothiazol, stigmatellin and antimycin; Rubrivivax gelatinosus [Ouchane 2002]
- structure determination of the inhibitor binding site Qi, located near the matrix side of the membrane bilayer; Bos taurus [Gao 2003]
- the rate of cytochrome c1 is highly reduced in absence of ubiquinone; Saccharomyces cerevisiae [Trumpower 2002]
- ubiquinol cannot act as inhibitor; Bos taurus, Cereibacter sphaeroides [Xia 2013]
- 2,3,4-trimethoxy-5-decyl-6-methyl-phenol (competitive inhibitor, binds stably to the Qo site of the cytochrome bc1 complex, binding structure, inhibitory potency depends on the chain length of the ubiquinol substrate and is higher with Q0C5 than with Q0C10, inhibition is pH-dependent); Bos taurus [Zhang 2002]
- 2,3,4-trimethoxy-5-methyl-6-decyl-phenol (competitive inhibitor, binds stably to the Qo site of the cytochrome bc1 complex, binding structure, inhibition is pH-dependent); Bos taurus [Zhang 2002]
- 2,5-dibromo-3-methyl-6-isopropylbenzoquinone; Heliobacterium chlorum [Trumpower 1990]
- 2,5-dibromo-6-methyl-3-isopropyl-1,4-benzoquinone (DBMIB, most potent inhibitor); Bos taurus, Cereibacter sphaeroides, Spinacia oleracea, Trichormus variabilis [Hauska 1983]
- 2-alkyl-3-hydroxy-1,4-naphthoquinone; Bos taurus [Hatefi 1978]
- 2-heptyl-4-hydroxyquinoline N-oxide; Bos taurus, Cereibacter sphaeroides, Spinacia oleracea [Hauska 1983]
- 2-Heptyl-4-hydroxyquinoline-N-oxide; Bos taurus, Paracoccus denitrificans [Hatefi 1978, Yang 1986]
- 2-Iodo-6-isopropyl-3-methyl-2',2,4'-trinitrodiphenyl ether; Spinacia oleracea [Gabellini 1982]
- 2-nonyl-4-hydroxyquinoline N-oxide (binding interaction with cytochrome b, and structural changes of the latter upon binding of inhibitor at the Qi side, overview); Bos taurus [Gao 2003]
- 2-nonyl-4-hydroxyquinoline-N-oxide; Bos taurus [Hatefi 1978]
- 3-[(2,4-diethylphenyl)amino]-5-methyl-5-(6-phenoxypyridin-3-yl)-1,3-oxazolidine-2,4-dione; Sus scrofa [Wang 2011]
- 3-[(2,6-diethylphenyl)amino]-5-methyl-5-(6-phenoxypyridin-3-yl)-1,3-oxazolidine-2,4-dione; Sus scrofa [Wang 2011]
- 3-[(2-bromo-4-fluorophenyl)amino]-5-(6-bromopyridin-3-yl)-5-methyl-1,3-oxazolidine-2,4-dione; Sus scrofa [Wang 2011]
- 3-[(2-bromo-4-fluorophenyl)amino]-5-methyl-5-(6-phenoxypyridin-3-yl)-1,3-oxazolidine-2,4-dione; Sus scrofa [Wang 2011]
- 3-[(4-bromophenyl)amino]-5-(6-bromopyridin-3-yl)-5-methyl-1,3-oxazolidine-2,4-dione; Sus scrofa [Wang 2011]
- 3-[(4-bromophenyl)amino]-5-methyl-5-(6-phenoxypyridin-3-yl)-1,3-oxazolidine-2,4-dione; Sus scrofa [Wang 2011]
- 3-[(4-chlorophenyl)amino]-5-methyl-5-(6-phenoxypyridin-3-yl)-1,3-oxazolidine-2,4-dione; Sus scrofa [Wang 2011]
- 3-[(4-methoxyphenyl)amino]-5-methyl-5-(6-phenoxypyridin-3-yl)-1,3-oxazolidine-2,4-dione; Sus scrofa [Wang 2011]
- 3-[3H]azido-2-methyl-5-methoxy-6-geranyl-1,4-benzoquinone (azidoQ); Rhodospirillum rubrum [Kriauciunas 1989]
- 3-[[5-methyl-2,4-dioxo-5-(6-phenoxypyridin-3-yl)-1,3-oxazolidin-3-yl]amino]benzoic acid; Sus scrofa [Wang 2011]
- 4-[[5-(6-bromopyridin-3-yl)-5-methyl-2,4-dioxo-1,3-oxazolidin-3-yl]amino]benzonitrile; Sus scrofa [Wang 2011]
- 4-[[5-methyl-2,4-dioxo-5-(6-phenoxypyridin-3-yl)-1,3-oxazolidin-3-yl]amino]benzoic acid; Sus scrofa [Wang 2011]
- 4-[[5-methyl-2,4-dioxo-5-(6-phenoxypyridin-3-yl)-1,3-oxazolidin-3-yl]amino]benzonitrile; Sus scrofa [Wang 2011]
- 4-ethyl-N-(4-hydroxyphenyl)benzenesulfonamide; Homo sapiens [Jung 2014]
- 4-tert-butyl-N-(2-hydroxyphenyl)benzenesulfonamide; Homo sapiens [Jung 2014]
- 4-tert-butyl-N-(3-hydroxyphenyl)benzenesulfonamide; Homo sapiens [Jung 2014]
- 4-tert-butyl-N-(4-hydroxynaphthalen-1-yl)benzenesulfonamide; Homo sapiens [Jung 2014]
- 4-tert-butyl-N-(4-hydroxyphenyl)benzenesulfonamide; Homo sapiens [Jung 2014]
- 4-tert-butyl-N-(8-hydroxyquinolin-5-yl)benzenesulfonamide; Homo sapiens [Jung 2014]
- 5-(6-bromopyridin-3-yl)-3-[(2,4-diethylphenyl)amino]-5-methyl-1,3-oxazolidine-2,4-dione; Sus scrofa [Wang 2011]
- 5-(6-bromopyridin-3-yl)-3-[(2,6-diethylphenyl)amino]-5-methyl-1,3-oxazolidine-2,4-dione; Sus scrofa [Wang 2011]
- 5-(6-bromopyridin-3-yl)-3-[(4-chlorophenyl)amino]-5-methyl-1,3-oxazolidine-2,4-dione; Sus scrofa [Wang 2011]
- 5-(6-bromopyridin-3-yl)-3-[(4-methoxyphenyl)amino]-5-methyl-1,3-oxazolidine-2,4-dione; Sus scrofa [Wang 2011]
- 5-(6-bromopyridin-3-yl)-5-methyl-3-(phenylamino)-1,3-oxazolidine-2,4-dione; Sus scrofa [Wang 2011]
- 5-(6-bromopyridin-3-yl)-5-methyl-3-[(2-methyl-4-nitrophenyl)amino]-1,3-oxazolidine-2,4-dione; Sus scrofa [Wang 2011]
- 5-(6-bromopyridin-3-yl)-5-methyl-3-[(4-methylphenyl)amino]-1,3-oxazolidine-2,4-dione; Sus scrofa [Wang 2011]
- 5-(6-bromopyridin-3-yl)-5-methyl-3-[[4-(trifluoromethyl)phenyl]amino]-1,3-oxazolidine-2,4-dione; Sus scrofa [Wang 2011]
- 5-(biphenyl-4-ylsulfonamido)-2-hydroxybenzoic acid; Homo sapiens [Jung 2014]
- 5-methyl-3-[(4-methylphenyl)amino]-5-(6-phenoxypyridin-3-yl)-1,3-oxazolidine-2,4-dione; Sus scrofa [Wang 2011]
- 5-methyl-5-(4-phenoxyphenyl)-3-(phenylamino)-2,4-oxazolidinedione (i.e. famoxadone, noncompetitive inhibitor with respect to the substrate of cytochrome c, but is a competitive inhibitor with respect to the substrate of decylubiquinol); Sus scrofa [Wang 2011]
- 5-methyl-5-(6-phenoxypyridin-3-yl)-3-[[4-(trifluoromethyl)phenyl]amino]-1,3-oxazolidine-2,4-dione; Sus scrofa [Wang 2011]
- 5-n-heptyl-6-hydroxy-4,7-dioxobenzothiazole; Plasmodium berghei [Siregar 2015]
- 5-n-heptyl-6-hydroxy-4,7-dioxobenzothiazole (competitive, structure of the enzyme with the hydroxyquinone anion Qo site inhibitor bound, binding mechanism); Saccharomyces cerevisiae [Palsdottir 2003]
- 5-n-undecyl-6-hydroxy-4,7-dioxobenzothiazole; Cereibacter sphaeroides, Bos taurus, Paracoccus denitrificans [Gabellini 1982, Yu 1984, Yu 1985, Yang 1986]
- 5-undecyl-6-hydroxy-4,7-dioxobenzothiazol; Cereibacter sphaeroides, Saccharomyces cerevisiae [Crofts 2004, Palsdottir 2003]
- 5-Undecyl-6-hydroxy-4,7-dioxobenzothiazole; Bos taurus, Cereibacter sphaeroides [Xia 2013]
- 6-((1-hydroxynaphthalen-4-ylamino)dioxysulfone)-2H-naphtho[1,8-bc]thiophen-2-one; Homo sapiens [Jung 2014]
- Antimycin; Bos taurus, Paracoccus denitrificans, Saccharomyces cerevisiae, Cereibacter sphaeroides, Rhodobacter capsulatus, Chlorobium limicola, Mus musculus [Wikström 1981, Rieske 1976, Hatefi 1978, Nelson 1978, Siedow 1978, von Jagow 1978, Diggens 1982, Glaser 1984, Yang 1986, Meinhardt 1987, Brasseur 1988, Di Rago 1988, Trumpower 1990, Robertson 1993, Matsuno-Yagi 1997, Snyder 1998, Matsuno-Yagi 2001, Pember 2005, Gutierrez-Cirlos 2002, Xu 2008]
- Antimycin (a Qn site inhibitor); Saccharomyces cerevisiae [Ding 2006]
- Antimycin (center N inhibitor, acts at the Qn site of the bc1 complex, binding mode differing from ilicicolin); Saccharomyces cerevisiae [Gutierrez-Cirlos 2004]
- Antimycin (due to half-of-sites mechanism of the enzyme, 1 inhibitor molecule per enzyme complex dimer is sufficient for inhibition, center N inhibitor); Saccharomyces cerevisiae [Covian 2004]
- Antimycin (effective inhibitor); Paracoccus denitrificans [Rotsaert 2008a]
- Antimycin (highly reduces the rate of cytochrome c1); Saccharomyces cerevisiae [Trumpower 2002]
- Antimycin (inhibits ubiquinone reduction at the Qc site of the enzyme); Rhodopseudomonas palustris [Takamiya 1988]
- Antimycin (with one equivalent of antimycin more than 90% of activity is inhibited); Bos taurus, Saccharomyces cerevisiae [Rotsaert 2008a]
- antimycin A; Bos taurus, Cereibacter sphaeroides, Saccharomyces cerevisiae, Spinacia oleracea, Trichormus variabilis, Rhodospirillum rubrum, Helianthus tuberosus, Roseobacter denitrificans, Gallus gallus, Paracoccus denitrificans, Rhodobacter capsulatus [Hauska 1983, Nelson 1977, Gabellini 1982, Yu 1982b, Yu 1984, Eposti 1985, Kriauciunas 1989, Bruel 1995, Orii 1997, Candela 2001, Xia 2013, Yin 2010]
- antimycin A (binds to center N sites, irreversible conformational change occurrs upon SQ formation in the active monomer); Saccharomyces cerevisiae [Covian 2006]
- antimycin A (inhibits the enzyme complex and blocks the cell differentiation, inhibition mechanism); Mus musculus [Spitkovsky 2004]
- antimycin A (most potent inhibitor); Bos taurus [Hatefi 1978]
- antimycin A1 (binding interaction with cytochrome b, and structural changes of the latter upon binding of inhibitor at the Qi side, overview); Bos taurus [Gao 2003]
- antimycin-A (strong inhibition of Q-cycle bypass reactions); Saccharomyces cerevisiae [Cape 2005b]
- AS2077715 (selective inhibitor, IC50 of 0.9 ng/ml); Trichophyton mentagrophytes [Ohsumi 2014]
- ascorbate; Bos taurus [Matsuno-Yagi 1997, Matsuno-Yagi 2001]
- atovaquone; Plasmodium berghei [Siregar 2015]
- atovaquone (an anti-malarial agent that specifically targets the cytochrome bc1 complex and inhibits parasite respiration in vivo, mutants Y279S, Y279C, and L282V are resistant to the inhibition, modeling the variations in cytochrome b structure and atovaquone binding with the mutated bc1 complexes); Saccharomyces cerevisiae [Kessl 2005]
- azoxystrobin (noncompetitive inhibitor with respect to the substrate of cytochrome c, but is a competitive inhibitor with respect to the substrate of decylubiquinol); Sus scrofa [Wang 2011]
- Diuron; Saccharomyces cerevisiae [Brasseur 1988, Di Rago 1988]
- famoxadone; Cereibacter sphaeroides [Xia 2013]
- famoxadone (reversible, tight-binding, non-competitive inhibitor, proximal Qo-site inhibitor, binding and inhibition mechanism, overview); Bos taurus [Pember 2005]
- funiculosin; Trichophyton mentagrophytes [Ohsumi 2014]
- funiculosin (a Qn site inhibitor); Saccharomyces cerevisiae [Ding 2006]
- funiculosin (similar to ilicicolin); Saccharomyces cerevisiae [Gutierrez-Cirlos 2004]
- funiculosin (weak); Bos taurus, Paracoccus denitrificans, Saccharomyces cerevisiae [Rotsaert 2008a]
- hydroxyapatite; Bos taurus [Schaegger 1995]
- ilicicolin H (a Qn site inhibitor, a 5-(4-hydroxyphenyl)-alpha-pyridone with a decalin ring system, wild-type enzyme IC50: 12 nM); Saccharomyces cerevisiae [Ding 2006]
- ilicicolin H (center N inhibitor); Saccharomyces cerevisiae [Covian 2004]
- ilicicolin H (center N inhibitor, the antibiotic substance acts at the Qn site of the bc1 complex, isolated from the fungus Cylindrocladium iliciola strain MFC-870, binding mode differing from antimycin, effects on kinetics); Saccharomyces cerevisiae [Gutierrez-Cirlos 2004]
- ilicicolin H (potent inhibitor. S20T, Q22E, Q22T and L198F mutations in the yeast bc1 complex conferr resistance to ilicicolin H); Saccharomyces cerevisiae [Rotsaert 2008a]
- ilicicolin H (weak inhibitor); Paracoccus denitrificans [Rotsaert 2008a]
- ilicicolin H (weak inhibitor, IC50 is above 100 nM); Bos taurus [Rotsaert 2008a]
- menaquinol; Saccharomyces cerevisiae [Covian 2006]
- menaquinol (inhibitory ubiquinol analogue binds to the ubiquinol oxidation site in the bc1 complex, 1 molecule bound per enzyme dimer causes full inhibition, binding is anti-cooperative); Saccharomyces cerevisiae [Trumpower 2002]
- methoxyacrylate stilbene; Saccharomyces cerevisiae [Palsdottir 2003]
- methoxyacrylate stilbene (inhibitory analogue of ubiquinol act anti-cooperatively on the enzyme, inhibitor blocks the enzymes center P with a stoichiometry of 0.5 per enzyme molecule); Saccharomyces cerevisiae [Gutierrez-Cirlos 2002]
- methoxyacrylate stilbene (inhibitory ubiquinol analogue binds to the ubiquinol oxidation site in the bc1 complex, 1 molecule bound per enzyme dimer causes full inhibition, binding is anti-cooperative); Saccharomyces cerevisiae [Trumpower 2002]
- methoxyacrylate stilbene (reversible, tight-binding, mixed-competitive inhibitor, proximal Qo-site inhibitor, binding and inhibition mechanism, overview); Bos taurus [Pember 2005]
- methoxyacrylate-stilbene; Bos taurus [Matsuno-Yagi 1997, Matsuno-Yagi 2001]
- mucidine; Saccharomyces cerevisiae [Brasseur 1988]

Enzyme: EC 7.1.1.8: quinol-cytochrome-c reductase.

References:
[Hauska 1983] Hauska, G.; Hurt, E.; Gabellini, N.; Lockau, W. Comparative aspects of quinol-cytochrome c/plastocyanin oxidoreductases (1983), Biochim. Biophys. Acta, 726, 97-133.
[Wikström 1981] Wikström, M.; Krab, K.; Saraste, M. Proton-translocating cytochrome complexes (1981), Annu. Rev. Biochem., 50, 623-655.
[Katan 1976] Katan, M.B.; Pool, L.; Groot, G.S.P. The cytochrome bc1 complex of yeast mitochondria. Isolation and partial characterization of the cytochrome bc1 complex and cytochrome b (1976), Eur. J. Biochem., 65, 95-105.
[Rieske 1976] Rieske, J.S. Composition, structure, and function of complex III of the respiratory chain (1976), Biochim. Biophys. Acta, 456, 195-247.
[Nelson 1977] Nelson, B.D.; Mendel-Hartvig, I. Immunological studies on beef-heart ubiquinol-cytochrome c reductase (complex III) (1977), Eur. J. Biochem., 80, 267-274.
[Hatefi 1978] Hatefi, Y. Preparation and properties of dihydroubiquinone: cytochrome c oxidoreductase (complex III) (1978), Methods Enzymol., 53, 35-40.
[Nelson 1978] Nelson, B.D.; Gellerfors, P. Characterization and resolution of complex III from beef heart mitochondria (1978), Methods Enzymol., 53, 80-91.
[Palmer 1978] Palmer, G. Complex III from bakers yeast (1978), Methods Enzymol., 53, 113-121.
[Siedow 1978] Siedow, J.N.; Power, S.; de la Rosa, F.F.; Palmer, G. The preparation and characterization of highly purified, enzymically active complex III from bakers yeast (1978), J. Biol. Chem., 253, 2392-2399.
[von Jagow 1978] von Jagow, G.; Schaegger, H.; Engel, W.D.; Riccio, P.; Kolb, H.J.; Klingenberg, M. Complex III from beef heart: isolation by hydroxyapatite chromatography in Triton X-100 and characterization (1978), Methods Enzymol., 53, 92-98.
[Diggens 1982] Diggens, R.J.; Ragan, C.I. Properties of ubiquinol oxidase reconstituted from ubiquinol-cytochrome c reductase, cytochrome c and cytochrome c oxidase (1982), Biochem. J., 202, 527-534.
[Gabellini 1982] Gabellini, N.; Bowyer, J.R.; Hurt, E.; Melandri, B.A.; Hauska, G. A cytochrome b/c1 complex with ubiquinol--cytochrome c2 oxidoreductase activity from Rhodopseudomonas sphaeroides GA (1982), Eur. J. Biochem., 126, 105-110.
[Yu 1982b] Yu, L.; Yu, C.A. Isolation and properties of the cytochrome B-C1 complex from Rhodopseudomonas sphaeroides (1982), Biochem. Biophys. Res. Commun., 108, 1285-1292.
[Glaser 1984] Glaser, E.G.; Meinhardt, S.W.; Crofts, A.R. Reduction of cytochrome b-561 through the antimycin-sensitive site of the ubiquinol-cytochrome c2 oxidoreductase complex of Rhodopseudomonas sphaeroides (1984), FEBS Lett., 178, 336-342.
[Speck 1984] Speck, S.H.; Margoliash, E. Characterization of the interaction of cytochrome c and mitochondrial ubiquinol-cytochrome c reductase (1984), J. Biol. Chem., 259, 1064-1072.
[Yu 1984] Yu, L.; Mei, Q.C.; Yu, C.A. Characterization of purified cytochrome b-c1 complex from Rhodopseudomonas sphaeroides R-26 (1984), J. Biol. Chem., 259, 5752-5760.
[Eposti 1985] Eposti, M.D.; Flamini, E.; Zannoni, D. Functional characterization and partial purification of the ubiquinol-cytochrome c oxidoreductase from higher plant mitochondria (Helianthus tuberosus) (1985), Plant Physiol., 77, 758-764.
[Yu 1985] Yu, L.; Yang, F.D.; Yu, L.A. Interaction and identification of ubiquinone-binding proteins in ubiquinol-cytochrome c reductase by azido-ubiquinone derivatives (1985), J. Biol. Chem., 260, 963-973.
[Linke 1986] Linke, P.; Weiss, H. Reconstitution of ubiquinol-cytochrome-c reductase from Neurospora mitochondria with regard to subunits I and II (1986), Methods Enzymol., 126, 201-210.
[Yang 1986] Yang, X.; Trumpower, B.L. Purification of a three-subunit ubiquinol-cytochrome c oxidoreductase complex from Paracoccus denitrificans [published erratum appears in J Biol Chem 1986 Nov 25;261(33):15813] (1986), J. Biol. Chem., 261, 12282-12289.
[Meinhardt 1987] Meinhardt, S.W.; Yang, X.; Trumpower, B.L.; Ohnishi, T. Identification of a stable ubisemiquinone and characterization of the effects of ubiquinone oxidation-reduction status on the Rieske iron-sulfur protein in the three-subunit ubiquinol-cytochrome c oxidoreductase complex of Paracoccus denitrificans (1987), J. Biol. Chem., 262, 8702-8706.
[Brasseur 1988] Brasseur, R. Calculation of the three-dimensional structure of Saccharomyces cerevisiae cytochrome b inserted in a lipid matrix (1988), J. Biol. Chem., 263, 12571-12575.
[Takamiya 1988] Takamiya, K.I. Enzymatic properties of ubiquinol:cytochrome c2 oxidoreductase in situ in Rhodopseudomonas palustris membranes (1988), J. Biochem., 103, 755-758.
[Di Rago 1988] Di Rago, J.P.; Colson, A.M. Molecular basis for resistance to antimycin and diuron, Q-cycle inhibitors acting at the Qi site in the mitochondrial ubiquinol-cytochrome c reductase in Saccharomyces cerevisiae (1988), J. Biol. Chem., 263, 12564-12570.
[Degli Esposti 1989] Degli Esposti, M.; Palmer, G.; Lenaz, G. Circular dichroic spectroscopy of membrane haemoproteins. The molecular determinants of the dichroic properties of the b cytochromes in various ubiquinol:cytochrome c reductases (1989), Eur. J. Biochem., 182, 27-36.
[Kriauciunas 1989] Kriauciunas, A.; Yu, L.; Yu, C.A.; Wynn, R.M.; Knaff, D.B. The Rhodospirillum rubrum cytochrome bc1 complex: peptide composition, prosthetic group content and quinone binding (1989), Biochim. Biophys. Acta, 976, 70-76.
[Andrews 1990] Andrews, K.M.; Crofts, A.R.; Gennis, R.B. Large-scale purification and characterization of a highly active four-subunit cytochrome bc1 complex from Rhodobacter sphaeroides (1990), Biochemistry, 29, 2645-2651.
[Trumpower 1990] Trumpower, B.L. Cytochrome bc1 complexes of microorganisms (1990), Microbiol. Rev., 54, 101-129.
[Robertson 1993] Robertson, D.E.; Ding, H.; Chelminski, P.R.; Slaughter, C.; Hsu, J.; Moomaw, C.; Tokito, M.; Dutton, P.L.; Daldal, F. Hydroubiquinone-cytochrome c2 oxidoreductase from Rhodobacter capsulatus: Definition of a minimal, functional isolated preparation (1993), Biochemistry, 32, 1310-1317.
[Bruel 1995] Bruel, C.; di Rago, J.P.; Slonimski, P.P.; Lemesle-Meunier, D. Role of the evolutionarily conserved cytochrome b tryptophan 142 in the ubiquinol oxidation catalyzed by the bc1 complex in the yeast Saccharomyces cerevisiae (1995), J. Biol. Chem., 270, 22321-22328.
[Schaegger 1995] Schaegger, H.; Brandt, U.; Gencic, S.; von Jagow, G. Ubiquinol-cytochrome-c reductase from human and bovine mitochondria (1995), Methods Enzymol., 260, 82-96.
[Matsuno-Yagi 1997] Matsuno-Yagi, A.; Hatefi, Y. Ubiquinol:cytochrome c oxidoreductase. The redox reactions of the bis-heme cytochrome b in unenergized and energized submitochondrial particles (1997), J. Biol. Chem., 272, 16928-16933.
[Orii 1997] Orii, Y.; Miki, T. Oxidation process of bovine heart ubiquinol-cytochrome c reductase as studied by stopped-flow rapid-scan spectrophotometry and simulations based on the mechanistic Q cycle model (1997), J. Biol. Chem., 272, 17594-17604.
[Snyder 1998] Snyder, C.; Trumpower, B.L. Mechanism of ubiquinol oxidation by the cytochrome bc1 complex: pre-steady-state kinetics of cytochrome bc1 complexes containing site-directed mutants of the Rieske iron-sulfur protein (1998), Biochim. Biophys. Acta, 1365, 125-134.
[Matsuno-Yagi 2001] Matsuno-Yagi, A.; Hatefi, Y. Ubiquinol:cytochrome c oxidoreductase (complex III). Effect of inhibitors on cytochrome b reduction in submitochondrial particles and the role of ubiquinone in complex III (2001), J. Biol. Chem., 276, 19006-19011.
[Ouchane 2002] Ouchane, S.; Agalidis, I.; Astier, C. Natural resistance to inhibitors of the ubiquinol cytochrome c oxidoreductase of Rubrivivax gelatinosus: sequence and functional analysis of the cytochrome bc1 complex (2002), J. Bacteriol., 184, 3815-3822.
[Pember 2005] Pember, S.O.; Fleck, L.C.; Moberg, W.K.; Walker, M.P. Mechanistic differences in inhibition of ubiquinol cytochrome c reductase by the proximal Qo-site inhibitors famoxadone and methoxyacrylate stilbene (2005), Arch. Biochem. Biophys., 435, 280-290.
[Schuetz 2003] Schuetz, M.; Schoepp-Cothenet, B.; Lojou, E.; Woodstra, M.; Lexa, D.; Tron, P.; Dolla, A.; Durand, M.C.; Stetter, K.O.; Baymann, F. The naphthoquinol oxidizing cytochrome bc1 complex of the hyperthermophilic knallgasbacterium Aquifex aeolicus: properties and phylogenetic relationships (2003), Biochemistry, 42, 10800-10808.
[Ritter 2003] Ritter, M.; Anderka, O.; Ludwig, B.; Mantele, W.; Hellwig, P. Electrochemical and FTIR spectroscopic characterization of the cytochrome bc1 complex from Paracoccus denitrificans: evidence for protonation reactions coupled to quinone binding (2003), Biochemistry, 42, 12391-12399.
[Gao 2003] Gao, X.; Wen, X.; Esser, L.; Quinn, B.; Yu, L.; Yu, C.A.; Xia, D. Structural basis for the quinone reduction in the bc1 complex: a comparative analysis of crystal structures of mitochondrial cytochrome bc1 with bound substrate and inhibitors at the Qi site (2003), Biochemistry, 42, 9067-9080.
[Trumpower 2002] Trumpower, B.L. A concerted, alternating sites mechanism of ubiquinol oxidation by the dimeric cytochrome bc1 complex (2002), Biochim. Biophys. Acta, 1555, 166-173.
[Hunte 2002] Hunte, C.; Solmaz, S.; Lange, C. Electron transfer between yeast cytochrome bc1 complex and cytochrome c: a structural analysis (2002), Biochim. Biophys. Acta, 1555, 21-28.
[Zhang 2002] Zhang, L.; Li, Z.; Quinn, B.; Yu, L.; Yu, C.A. Nonoxidizable ubiquinol derivatives that are suitable for the study of the ubiquinol oxidation site in the cytochrome bc1 complex (2002), Biochim. Biophys. Acta, 1556, 226-232.
[Crofts 2004] Crofts, A.R. Proton-coupled electron transfer at the Qo-site of the bc1 complex controls the rate of ubihydroquinone oxidation (2004), Biochim. Biophys. Acta, 1655, 77-92.
[Spitkovsky 2004] Spitkovsky, D.; Sasse, P.; Kolossov, E.; Bottinger, C.; Fleischmann, B.K.; Hescheler, J.; Wiesner, R.J. Activity of complex III of the mitochondrial electron transport chain is essential for early heart muscle cell differentiation (2004), FASEB J., 18, 1300-1302.
[Gutierrez-Cirlos 2002] Gutierrez-Cirlos, E.B.; Trumpower, B.L. Inhibitory analogs of ubiquinol act anti-cooperatively on the yeast cytochrome bc1 complex. Evidence for an alternating, half-of-the-sites mechanism of ubiquinol oxidation (2002), J. Biol. Chem., 277, 1195-1202.
[Palsdottir 2003] Palsdottir, H.; Lojero, C.G.; Trumpower, B.L.; Hunte, C. Structure of the yeast cytochrome bc1 complex with a hydroxyquinone anion Qo site inhibitor bound (2003), J. Biol. Chem., 278, 31303-31311.
[Covian 2004] Covian, R.; Gutierrez-Cirlos, E.B.; Trumpower, B.L. Anti-cooperative oxidation of ubiquinol by the yeast cytochrome bc1 complex (2004), J. Biol. Chem., 279, 15040-15049.
[Gutierrez-Cirlos 2004] Gutierrez-Cirlos, E.B.; Merbitz-Zahradnik, T.; Trumpower, B.L. Inhibition of the yeast cytochrome bc1 complex by ilicicolin H, a novel inhibitor that acts at the Qn site of the bc1 complex (2004), J. Biol. Chem., 279, 8708-8714.
[Sun 2003] Sun, G.; Kinter, M.T.; Anderson, V.E. Mass spectrometric characterization of mitochondrial electron transport complexes: subunits of the rat heart ubiquinol-cytochrome c reductase (2003), J. Mass Spectrom., 38, 531-539.
[Kessl 2005] Kessl, J.J.; Ha, K.H.; Merritt, A.K.; Lange, B.B.; Hill, P.; Meunier, B.; Meshnick, S.R.; Trumpower, B.L. Cytochrome b mutations that modify the ubiquinol-binding pocket of the cytochrome bc1 complex and confer anti-malarial drug resistance in Saccharomyces cerevisiae (2005), J. Biol. Chem., 280, 17142-17148.
[Cape 2005b] Cape, J.L.; Strahan, J.R.; Lenaeus, M.J.; Yuknis, B.A.; Le, T.T.; Shepherd, J.N.; Bowman, M.K.; Kramer, D.M. The respiratory substrate rhodoquinol induces Q-cycle bypass reactions in the yeast cytochrome bc1 complex: mechanistic and physiological implications (2005), J. Biol. Chem., 280, 34654-34660.
[Covian 2006] Covian, R.; Trumpower, B.L. Regulatory interactions between ubiquinol oxidation and ubiquinone reduction sites in the dimeric cytochrome bc1 complex (2006), J. Biol. Chem., 281, 30925-30932.
[Ding 2006] Ding, M.G.; di Rago, J.P.; Trumpower, B.L. Investigating the Qn site of the cytochrome bc1 complex in Saccharomyces cerevisiae with mutants resistant to ilicicolin H, a novel Qn site inhibitor (2006), J. Biol. Chem., 281, 36036-36043.
[Rotsaert 2008a] Rotsaert, F.A.; Ding, M.G.; Trumpower, B.L. Differential efficacy of inhibition of mitochondrial and bacterial cytochrome bc1 complexes by center N inhibitors antimycin, ilicicolin H and funiculosin (2008), Biochim. Biophys. Acta, 1777, 211-219.
[Mulkidjanian 2007] Mulkidjanian, A.Y. Proton translocation by the cytochrome bc1 complexes of phototrophic bacteria: introducing the activated Q-cycle (2007), Photochem. Photobiol. Sci., 6, 19-34.
[Candela 2001] Candela, M.; Zaccherini, E.; Zannoni, D. Respiratory electron transport and light-induced energy transduction in membranes from the aerobic photosynthetic bacterium Roseobacter denitrificans (2001), Arch. Microbiol., 175, 168-177.
[Xu 2008] Xu, F.; Ackerley, C.; Maj, M.C.; Addis, J.B.; Levandovskiy, V.; Lee, J.; Mackay, N.; Cameron, J.M.; Robinson, B.H. Disruption of a mitochondrial RNA-binding protein gene results in decreased cytochrome b expression and a marked reduction in ubiquinol-cytochrome c reductase activity in mouse heart mitochondria (2008), Biochem. J., 416, 15-26.
[Schwarze 2000] Schwarze, C.; Carluccio, A.V.; Venturoli, G.; Labahn, A. Photo-induced cyclic electron transfer involving cytochrome bc1 complex and reaction center in the obligate aerobic phototroph Roseobacter denitrificans (2000), Eur. J. Biochem., 267, 422-433.
[Kleinschroth 2011] Kleinschroth, T.; Castellani, M.; Trinh, C.H.; Morgner, N.; Brutschy, B.; Ludwig, B.; Hunte, C. X-ray structure of the dimeric cytochrome bc1 complex from the soil bacterium Paracoccus denitrificans at 2.7-A resolution (2011), Biochim. Biophys. Acta, 1807, 1606-1615.
[Zhou 2012] Zhou, F.; Yin, Y.; Su, T.; Yu, L.; Yu, C.A. Oxygen dependent electron transfer in the cytochrome bc complex (2012), Biochim. Biophys. Acta, 1817, 2103-2109.
[Xia 2013] Xia, D.; Esser, L.; Tang, W.K.; Zhou, F.; Zhou, Y.; Yu, L.; Yu, C.A. Structural analysis of cytochrome bc1 complexes: implications to the mechanism of function (2013), Biochim. Biophys. Acta, 1827, 1278-1294.
[Wang 2011] Wang, F.; Li, H.; Wang, L.; Yang, W.C.; Wu, J.W.; Yang, G.F. Design, syntheses, and kinetic evaluation of 3-(phenylamino)oxazolidine-2,4-diones as potent cytochrome bc1 complex inhibitors (2011), Bioorg. Med. Chem., 19, 4608-4615.
[Bazil 2013] Bazil, J.N.; Vinnakota, K.C.; Wu, F.; Beard, D.A. Analysis of the kinetics and bistability of ubiquinol:cytochrome c oxidoreductase (2013), Biophys. J., 105, 343-355.
[Yin 2010] Yin, Y.; Yang, S.; Yu, L.; Yu, C.A. Reaction mechanism of superoxide generation during ubiquinol oxidation by the cytochrome bc1 complex (2010), J. Biol. Chem., 285, 17038-17045.
[Francia 2016] Francia, F.; Malferrari, M.; Lanciano, P.; Steimle, S.; Daldal, F.; Venturoli, G. The cytochrome b Zn binding amino acid residue histidine 291 is essential for ubihydroquinone oxidation at the Qo site of bacterial cytochrome bc1 (2016), Biochim. Biophys. Acta, 1857, 1796-1806 .
[Altamura 2017] Altamura, E.; Fiorentino, R.; Milano, F.; Trotta, M.; Palazzo, G.; Stano, P.; Mavelli, F. First moves towards photoautotrophic synthetic cells In vitro study of photosynthetic reaction centre and cytochrome bc1 complex interactions (2017), Biophys. Chem., 229, 46-56 .
[Fu 2014] Fu, H.; Jin, M.; Ju, L.; Mao, Y.; Gao, H. Evidence for function overlapping of CymA and the cytochrome bc1 complex in the Shewanella oneidensis nitrate and nitrite respiration (2014), Environ. Microbiol., 16, 3181-3195 .
[Ohsumi 2014] Ohsumi, K.; Watanabe, M.; Fujie, A. AS2077715 is a selective inhibitor of fungal mitochondrial cytochrome bc1 complex (2014), J. Antibiot., 67, 713-716 .
[Jung 2014] Jung, H.J.; Cho, M.; Kim, Y.; Han, G.; Kwon, H.J. Development of a novel class of mitochondrial ubiquinol-cytochrome c reductase binding protein (UQCRB) modulators as promising antiangiogenic leads (2014), J. Med. Chem., 57, 7990-7998 .
[Gao 2016] Gao, F.; Liu, Q.; Li, G.; Dong, F.; Qiu, M.; Lv, X.; Zhang, S.; Guo, Z. Identification of ubiquinol cytochrome c reductase hinge (UQCRH) as a potential diagnostic biomarker for lung adenocarcinoma (2016), Open Biology, 6, 150256 .
[Siregar 2015] Siregar, J.E.; Kurisu, G.; Kobayashi, T.; Matsuzaki, M.; Sakamoto, K.; Mi-ichi, F.; Watanabe, Y.; Hirai, M.; Matsuoka, H.; Syafruddin, D.; Marzuki, S.; Kita, K. Direct evidence for the atovaquone action on the Plasmodium cytochrome bc1 complex (2015), Parasitol. Int., 64, 295-300 .
[Refojo 2017] Refojo, P.N.; Calisto, F.; Ribeiro, M.A.; Teixeira, M.; Pereira, M.M. The monoheme cytochrome c subunit of Alternative Complex III is a direct electron donor to caa3 oxygen reductase in Rhodothermus marinus (2017), Biol. Chem., 398, 1037-1044 .